Drug: Canverixin (USAN)
KEGG drug D13139

## Properties
  Formula: C27H28F2N6O3
  Exact mass: 522.2191
  Mol weight: 522.55

## Efficacy
  Immunomodulator, Chemokine (C-X-C motif) receptor 7 antagonist

## Targets
  CXCR7 (ACKR3)

## Pathways of the targets
  Cytokine-cytokine receptor interaction (hsa04060)

## Classification
  Target-based classification of drugs > Signaling molecules and receptors > Cytokine receptors > Chemokine receptors > CXCR7 (ACKR3)

## Comment
  Treatment of multiple sclerosis

## Cross-references
  CAS: 2178049-58-4
  PubChem: 517706578
